Regulon: PhzR regulon
Species: Pseudomonas aeruginosa UCBPP-PA14
Database: CollecTF
Regulator gene: G3XD77

Activated targets (2):
Operon PA14_09480 to PA14_09490
  - PA14_09480: site CTACAAGATCTGGTAG at NC_008463.1:813508-813523, Beta-gal reporter assay, Site directed mutagenesis, Visual sequence inspection, PMID 16159785
  - PA14_09490
